Pathway figure: Mevalonate pathway and possible mechanism of action of statins
Paper: Statins as Potential Chemoprevention or Therapeutic Agents in Cancer: a Model for Evaluating Repurposed Drugs. Nalinie Joharatnam-Hogan, et al. Curr Oncol Rep. 2021;23(3):29. PMC7882549, F2
Text mining of the figure suggests these Homo sapiens genes: EGFR, RHO, BCL2, BAX

Caption: The mevalonate pathway and possible mechanism of action of statins
